CC1
Organism: Homo sapiens
Source: Phosphatome, fold

Members (106):
CDC14A, CDC14B, CDKN3, DNAJC6, DUSP1, DUSP10, DUSP11, DUSP12, DUSP13A, DUSP13B, DUSP14, DUSP15, DUSP16, DUSP18, DUSP19, DUSP2, DUSP21, DUSP22, DUSP23, DUSP26, DUSP28, DUSP29, DUSP3, DUSP4, DUSP5, DUSP6, DUSP7, DUSP8, DUSP9, FIG4, GAK, INPP5F, MTM1, MTMR1, MTMR10, MTMR11, MTMR12, MTMR14, MTMR2, MTMR3, MTMR4, MTMR6, MTMR7, MTMR8, MTMR9, PALD1, PTEN, PTP4A1, PTP4A2, PTP4A3
PTPDC1, PTPMT1, PTPN1, PTPN11, PTPN12, PTPN13, PTPN14, PTPN18, PTPN2, PTPN20, PTPN21, PTPN22, PTPN23, PTPN3, PTPN4, PTPN5, PTPN6, PTPN7, PTPN9, PTPRA, PTPRB, PTPRC, PTPRD, PTPRE, PTPRF, PTPRG, PTPRH, PTPRJ, PTPRK, PTPRM, PTPRN, PTPRN2, PTPRO, PTPRQ, PTPRR, PTPRS, PTPRT, PTPRU, PTPRZ1, RNGTT, SACM1L, SBF1, SBF2, SSH1, SSH2, SSH3, STYX, STYXL1, STYXL2, SYNJ1
SYNJ2, TNS1, TNS2, TNS3, TPTE, TPTE2